4-Hydroxybutanoate (cpd00728) in ModelSEED biochemistry

formula C4H7O3, charge -1, mass 103.0; SMILES O=C([O-])CCCO; InChIKey SJZRECIVHVDYJC-UHFFFAOYSA-M

Synonyms: 4-Hydroxyacid; 4-Hydroxyalkanoic acid; 4-Hydroxybutanoic acid; 4-Hydroxybutyric acid; 4-Hydroxycarboxylic acid; 4-OH-but; 4-hydroxybutanoic acid; 4-hydroxybutyrate

KEGG C00989, C01991; MetaCyc 4-HYDROXY-BUTYRATE; ChEBI 16724; BiGG ghb

Formed in:
- H+ [outside] + 4-Hydroxybutanoate [outside] <=> H+ [inside] + 4-Hydroxybutanoate [inside] (rxn12565)
- H+ + 4-Oxobutanoate + NADH-P-OR-NOP <=> 4-Hydroxybutanoate + NAD-P-OR-NOP (rxn24214, EC 1.2.1.-, 1.2.1.16)
- H2O + 1,4-Lactone => H+ + 4-Hydroxybutanoate (rxn39414)
Consumed in:
- NAD + 4-Hydroxybutanoate <=> NADH + H+ + 4-Oxobutanoate (rxn01201, EC 1.1.1.61, 1.2.1.16)
- 4-Hydroxybutanoate => 3-Butenoyl-CoA (rxn02252)
- Acetyl-CoA + 4-Hydroxybutanoate <=> Acetate + 4-Hydroxybutyryl-CoA (rxn03641, EC 2.8.3.-)
- Butyryl-CoA + 4-Hydroxybutanoate <=> Butyrate + 4-Hydroxybutyryl-CoA (rxn13713)
- ATP + CoA + 4-Hydroxybutanoate <=> PPi + AMP + 4-Hydroxybutyryl-CoA (rxn16139, EC 6.2.1.-, 6.2.1.40)
- NADP + 4-Hydroxybutanoate <=> NADPH + H+ + 4-Oxobutanoate (rxn16141, EC 1.1.1.-, 1.1.1.co)
- 2-Oxoglutarate + 4-Hydroxybutanoate <=> 4-Oxobutanoate + (R)-2-Hydroxyglutarate (rxn40978, EC 1.1.99.24)
- ATP + CoA + 4-Hydroxybutanoate <=> ADP + Phosphate + 4-Hydroxybutyryl-CoA (rxn46479, EC 6.2.1.x)